HAS1 hyaluronan biosynthesis complex
Organism: Homo sapiens
Complex Portal accession: CPX-8481
Also called: HAS complex; HAS1 UDP-N-acetylglucosamine transferase homomer

Glycosyltransferases required for the elongation of hyaluronan, a glycosaminoglycan present in the pericellular and extracellular matrix. HAS enzyme complex catalyze the alternating transfer of UDP-alpha-D-glucuronate(3-) (CHEBI:58052) in beta 1-3 linkage to N-acetylglucosamine and UDP-N-acetyl-alpha-D-glucosamine(2-) (CHEBI:57705) in beta 1-4 linkage to glucuronic acid. The combination of HAS enzymes and the cellular environment have specific effects on Hyaluronan biosynthesis.

Properties: The domain for HAS homo- and heteromeric formation is located close to the N-terminal part of the enzymes but there is at least one other binding domain between the HAS polypeptides that resides outside of the N-terminal region, closer to the C-terminal.

Gene Ontology: Golgi apparatus (GO:0005794); plasma membrane (GO:0005886); hyaluronan biosynthetic process (GO:0030213); hyaluronan synthase activity (GO:0050501); UDP-N-acetylglucosamine transferase complex (GO:0043541)

Components:
HAS1 (Hyaluronan synthase 1, UniProt Q92839)

EC: 2.4.1.212
Rhea reactions: RHEA:20465, RHEA:12528
Evidence: physical interaction evidence used in manual assertion (ECO:0000353); intact:EBI-16629156
References: PMID 26474840, PMID 25795779